SKAP1: pathway-derived functional interactions
Reactome functional interaction network. Organism: Homo sapiens.

- SKAP1 is acted on by [expression control] BATF, CTCF, EP300, GABPA, JUND, MAX, MEF2A, MYC, NFKB1, PAX5, REST, SMARCC1, TBP, TFAP2C, YY1.